# Atonic Absence Seizures
Organism: Homo sapiens
Source: DisGeNet, disease

Members (99):
- ABAT, ABCC2, ACAT1, ACHE, ADORA2A, ADRA1B, AGT, ALAD, ALPL, APEX1, APOE, ATP7A, BCHE, BDNF, CAT, CCK, CDKL5, CHAT, CHRM1, CHRNA3, CHRNA4, CHRNA5, CHRNA7, CHRNB4, CLU, CNNM2, CNR1, CRH, CYP11A1, DRD1, DRD2, DRD3, FAAH, FGF2, FOS, FOXG1, GABRA5, GAD2, GAMT, GHRL, GNB3, GRIK1, HCN1, HTR1A, HTR1B, IDH2, IFNB1, IL1B, IL6, IMPA1
- INS, KCNA2, KCNJ11, KCNQ2, LEP, LETM1, MECP2, MIB1, MPDZ, MT3, NGF, NGFR, NOS1, NOS2, NPY, NRP2, OPRK1, OPRM1, OXT, PAM, PDYN, PIGM, PLPPR1, PNKP, POLG, POMC, PRKCD, PTGS2, PVALB, RBFOX1, REST, SIGMAR1, SLC12A5, SLC17A7, SLC1A1, SLC2A1, SLC30A1, SLC6A1, SLC6A2, SLC8A1, SLC8A3, SOD2, SST, SSTR2, SYN2, TCF4, TRH, TSC1, TSC2